# mediator of RNA polymerase II transcription subunit 17, fungi type
KEGG ortholog K15134
Symbol: SRB4, MED17

[Functional classification]
  KEGG Orthology (KO) > Brite Hierarchies > Protein families: genetic information processing > Transcription machinery
  Transcription machinery > Eukaryotic type > RNA polymerase II system > Mediator complex > Head

[Genes in model organisms]
  Saccharomyces cerevisiae (budding yeast): SRB4
  Schizosaccharomyces pombe (fission yeast): srb4

[References]
  Takagi Y and Kornberg RD. Mediator as a general transcription factor. J Biol Chem 281:80-9 (2006) doi:10.1074/jbc.M508253200
